Escherichia_coli_MG1655_HMOs (BioModels MODEL2405300001): Purine metabolism
Organism: Escherichia coli
89 reactions and 98 genes.
The model assigns no subsystems; reactions are grouped by the KEGG pathway of their KEGG reaction, so a group may be only a fragment of its pathway.

1. 2',3'-cyclic-nucleotide phosphodiesterase (AMP) (periplasm) (23PDE7pp), EC 3.1.4.16
   2',3'-Cyclic AMP + H2O -> 3 AMP + H+  (periplasm)
   Genes: NP_418634.1

2. 3'-nucleotidase (AMP) (periplasm) (3NTD7pp), EC 3.1.3.6
   3 AMP + H2O -> Adenosine + Phosphate  (periplasm)
   Genes: NP_414917.2 or NP_417224.1 or NP_418634.1

3. 2',3'-cyclic-nucleotide phosphodiesterase (GMP) (periplasm) (23PDE9pp), EC 3.1.4.16
   2',3'-Cyclic GMP + H2O -> Guanosine 3 phosphate + H+  (periplasm)
   Genes: NP_418634.1

4. 3'-nucleotidase (GMP) (periplasm) (3NTD9pp), EC 3.1.3.6
   Guanosine 3 phosphate + H2O -> Guanosine + Phosphate  (periplasm)
   Genes: NP_414917.2 or NP_418634.1

5. Adenylate kinase (ADK1), EC 2.7.4.3
   AMP + ATP <-> 2 ADP  (cytosol)
   Genes: NP_415007.1

6. Adenylate cyclase (ADNCYC), EC 4.6.1.1
   ATP -> CAMP + Diphosphate  (cytosol)
   Genes: NP_415068.1 or NP_417526.1 or NP_418250.1

7. 3',5'-cyclic-nucleotide phosphodiesterase (PDE1), EC 3.1.4.17, 3.1.4.53
   CAMP + H2O -> AMP + H+  (cytosol)
   Genes: NP_415354.1 or NP_416006.4 or NP_417504.1

8. Adenylyl-sulfate kinase (ADSK), EC 2.7.1.25
   Adenosine 5'-phosphosulfate + ATP -> ADP + H+ + 3'-Phosphoadenylyl sulfate  (cytosol)
   Genes: NP_417230.1

9. Phosphoribosylaminoimidazole carboxylase (mutase rxn) (AIRC3), EC 5.4.99.18
   5-amino-1-(5-phospho-D-ribosyl)imidazole-4-carboxylate <-> 5-phosphoribosyl-5-carboxyaminoimidazole  (cytosol)
   Genes: NP_415056.1

10. Ap4A hydrolase (AP4AH), EC 3.6.1.41
   P1,P4-Bis(5'-adenosyl) tetraphosphate + H2O -> 2 ADP + 2 H+  (cytosol)
   Genes: NP_414591.1 or NP_416352.4 or NP_417214.1

11. Carbamate kinase (CBMKr), EC 2.7.2.2
   ATP + CO2 + Ammonium <-> ADP + Carbamoyl phosphate + 2 H+  (cytosol)
   Genes: NP_414857.1 or NP_415054.1 or NP_417350.1

12. Deoxyadenylate kinase (DADK), EC 2.7.4.11, 2.7.4.13, 2.7.4.3
   ATP + DAMP <-> ADP + DADP  (cytosol)
   Genes: NP_415007.1

13. Nucleoside-diphosphate kinase (ATP:dADP) (NDPK8), EC 2.7.4.6
   ATP + DADP <-> ADP + DATP  (cytosol)
   Genes: NP_415007.1 or NP_417013.1

14. Glutamine phosphoribosyldiphosphate amidotransferase (GLUPRT), EC 2.4.2.14
   L-Glutamine + H2O + 5-Phospho-alpha-D-ribose 1-diphosphate -> L-Glutamate + Diphosphate + 5-Phospho-beta-D-ribosylamine  (cytosol)
   Genes: NP_416815.1

15. Phosphoribosylglycinamide synthase (PRAGSr), EC 6.3.4.13
   ATP + Glycine + 5-Phospho-beta-D-ribosylamine <-> ADP + N1-(5-Phospho-D-ribosyl)glycinamide + H+ + Phosphate  (cytosol)
   Genes: NP_418433.1

16. Phosphoribosylglycinamide formyltransferase (GARFT), EC 2.1.2.2
   10-Formyltetrahydrofolate + N1-(5-Phospho-D-ribosyl)glycinamide <-> N2-Formyl-N1-(5-phospho-D-ribosyl)glycinamide + H+ + 5,6,7,8-Tetrahydrofolate  (cytosol)
   Genes: NP_416995.1

17. Phosphoribosylaminoimidazolecarboxamide formyltransferase (AICART), EC 2.1.2.3
   10-Formyltetrahydrofolate + 5-Amino-1-(5-Phospho-D-ribosyl)imidazole-4-carboxamide <-> 5-Formamido-1-(5-phospho-D-ribosyl)imidazole-4-carboxamide + 5,6,7,8-Tetrahydrofolate  (cytosol)
   Genes: NP_418434.1

18. IMP cyclohydrolase (IMPC), EC 2.1.2.3, 3.5.4.10
   H2O + IMP <-> 5-Formamido-1-(5-phospho-D-ribosyl)imidazole-4-carboxamide  (cytosol)
   Genes: NP_418434.1

19. GTP diphosphokinase (GTPDPK), EC 2.7.6.5
   ATP + GTP -> AMP + Guanosine 3'-diphosphate 5'-triphosphate + H+  (cytosol)
   Genes: NP_417264.1

20. Guanosine-5'-triphosphate,3'-diphosphate diphosphatase (GTPDPDP), EC 3.6.1.11, 3.6.1.40
   Guanosine 3'-diphosphate 5'-triphosphate + H2O -> H+ + Phosphate + Guanosine 3',5'-bis(diphosphate)  (cytosol)
   Genes: YP_026252.1

21. Guanosine-3',5'-bis(diphosphate) 3'-diphosphatase (PPGPPDP), EC 3.1.7.2
   H2O + Guanosine 3',5'-bis(diphosphate) -> GDP + Diphosphate  (cytosol)
   Genes: NP_418107.1

22. Guanylate cyclase (GUACYC), EC 4.6.1.1, 4.6.1.2
   GTP -> 3',5'-Cyclic GMP + Diphosphate  (cytosol)
   Genes: NP_415739.1 or NP_417095.1 or NP_417718.1

23. 3',5'-cyclic-nucleotide phosphodiesterase (PDE4), EC 3.1.4.17, 3.1.4.35
   3',5'-Cyclic GMP + H2O -> GMP + H+  (cytosol)
   Genes: NP_414990.2 or NP_415686.2 or NP_416006.4 or NP_416571.1 or NP_418485.1

24. Guanylate kinase (GMP:ATP) (GK1), EC 2.7.4.8
   ATP + GMP <-> ADP + GDP  (cytosol)
   Genes: NP_418105.1

25. GMP reductase (GMPR), EC 1.7.1.7
   GMP + 2 H+ + Nicotinamide adenine dinucleotide phosphate - reduced -> IMP + Nicotinamide adenine dinucleotide phosphate + Ammonium  (cytosol)
   Genes: NP_414646.1

26. Adenylosuccinate synthase (ADSS), EC 6.3.4.4
   L-Aspartate + GTP + IMP -> N6-(1,2-Dicarboxyethyl)-AMP + GDP + 2 H+ + Phosphate  (cytosol)
   Genes: NP_418598.1

27. Adenylsuccinate lyase (ADSL1r), EC 4.3.2.2
   N6-(1,2-Dicarboxyethyl)-AMP <-> AMP + Fumarate  (cytosol)
   Genes: NP_415649.1

28. Adenylosuccinate lyase (ADSL2r), EC 4.3.2.2
   (S)-2-[5-Amino-1-(5-phospho-D-ribosyl)imidazole-4-carboxamido]succinate <-> 5-Amino-1-(5-Phospho-D-ribosyl)imidazole-4-carboxamide + Fumarate  (cytosol)
   Genes: NP_415649.1

29. IMP dehydrogenase (IMPD), EC 1.1.1.205
   H2O + IMP + Nicotinamide adenine dinucleotide -> H+ + Nicotinamide adenine dinucleotide - reduced + Xanthosine 5'-phosphate  (cytosol)
   Genes: NP_417003.1

30. GMP synthase (GMPS), EC 6.3.5.2
   ATP + Ammonium + Xanthosine 5'-phosphate -> AMP + GMP + 2 H+ + Diphosphate  (cytosol)
   Genes: NP_417002.1

31. 5'-nucleotidase (GMP) (NTD9), EC 3.1.3.5
   GMP + H2O -> Guanosine + Phosphate  (cytosol)
   Genes: NP_415201.1 or NP_416862.2 or NP_417224.1 or NP_417858.4

32. Guanosine kinase (GSNK), EC 2.7.1.73
   ATP + Guanosine -> ADP + GMP + H+  (cytosol)
   Genes: NP_415010.1

33. Purine-nucleoside phosphorylase (Guanosine) (PUNP3), EC 2.4.2.1, 2.4.2.15
   Guanosine + Phosphate <-> Guanine + Alpha-D-Ribose 1-phosphate  (cytosol)
   Genes: NP_416902.1 or NP_418801.1

34. Guanine deaminase (GUAD), EC 3.5.4.3
   Guanine + H2O + H+ -> Ammonium + Xanthine  (cytosol)
   Genes: NP_417355.4 or NP_417359.1

35. Purine-nucleoside phosphorylase (Xanthosine) (PUNP7), EC 2.4.2.-, 2.4.2.1
   Phosphate + Xanthosine <-> Alpha-D-Ribose 1-phosphate + Xanthine  (cytosol)
   Genes: NP_416902.1

36. Purine-nucleoside phosphorylase (Adenosine) (PUNP1), EC 2.4.2.1
   Adenosine + Phosphate <-> Adenine + Alpha-D-Ribose 1-phosphate  (cytosol)
   Genes: NP_418801.1

37. Adenine deaminase (ADD), EC 3.5.4.2
   Adenine + H2O + H+ -> Hypoxanthine + Ammonium  (cytosol)
   Genes: NP_418121.1

38. Hypoxanthine dehydrogenase (HXAND), EC 1.17.1.4
   H2O + Hypoxanthine + Nicotinamide adenine dinucleotide -> H+ + Nicotinamide adenine dinucleotide - reduced + Xanthine  (cytosol)
   Genes: NP_414818.1 or NP_414820.1 or NP_417351.1 or NP_417356.1 or NP_417357.1 or (NP_414819.1 and NP_414820.1) or (NP_417342.1 and NP_417343.1 and NP_417344.1)

39. Xanthine dehydrogenase (XAND), EC 1.17.1.4
   H2O + Nicotinamide adenine dinucleotide + Xanthine -> H+ + Nicotinamide adenine dinucleotide - reduced + Urate  (cytosol)
   Genes: NP_417351.1 or NP_417356.1 or (NP_414819.1 and NP_414820.1) or (NP_417342.1 and NP_417343.1 and NP_417344.1)

40. Xanthine phosphoribosyltransferase (XPPT), EC 2.4.2.22, 2.4.2.8
   5-Phospho-alpha-D-ribose 1-diphosphate + Xanthine -> Diphosphate + Xanthosine 5'-phosphate  (cytosol)
   Genes: NP_414773.1

41. GMP synthase (GMPS2), EC 6.3.5.2
   ATP + L-Glutamine + H2O + Xanthosine 5'-phosphate -> AMP + L-Glutamate + GMP + 2 H+ + Diphosphate  (cytosol)
   Genes: NP_417002.1

42. 5'-nucleotidase (XMP) (NTD10), EC 3.1.3.5
   H2O + Xanthosine 5'-phosphate -> Phosphate + Xanthosine  (cytosol)
   Genes: NP_417224.1

43. Xanthosine hydrolase (XTSNH), EC 3.2.2.1
   H2O + Xanthosine -> D-Ribose + Xanthine  (cytosol)
   Genes: NP_414571.1

44. Hypoxanthine phosphoribosyltransferase (Hypoxanthine) (HXPRT), EC 2.4.2.8
   Hypoxanthine + 5-Phospho-alpha-D-ribose 1-diphosphate -> IMP + Diphosphate  (cytosol)
   Genes: NP_414667.4 or NP_414773.1

45. 5'-nucleotidase (IMP) (NTD11), EC 3.1.3.5, 3.1.3.99
   H2O + IMP -> Inosine + Phosphate  (cytosol)
   Genes: NP_417224.1 or NP_417858.4

46. Inosine hydrolase (INSH), EC 3.2.2.1, 3.2.2.2, 3.2.2.8
   H2O + Inosine -> Hypoxanthine + D-Ribose  (cytosol)
   Genes: NP_414571.1

47. Purine-nucleoside phosphorylase (Inosine) (PUNP5), EC 2.4.2.1, 2.4.2.15
   Inosine + Phosphate <-> Hypoxanthine + Alpha-D-Ribose 1-phosphate  (cytosol)
   Genes: NP_416902.1 or NP_418801.1

48. Purine-nucleoside phosphorylase (Deoxyinosine) (PUNP6), EC 2.4.2.1, 2.4.2.4
   Deoxyinosine + Phosphate <-> 2-Deoxy-D-ribose 1-phosphate + Hypoxanthine  (cytosol)
   Genes: NP_416902.1 or NP_418801.1

49. Purine-nucleoside phosphorylase (Deoxyadenosine) (PUNP2), EC 2.4.2.1
   Deoxyadenosine + Phosphate <-> 2-Deoxy-D-ribose 1-phosphate + Adenine  (cytosol)
   Genes: NP_418801.1

50. Purine-nucleoside phosphorylase (Deoxyguanosine) (PUNP4), EC 2.4.2.1, 2.4.2.4
   Deoxyguanosine + Phosphate <-> 2-Deoxy-D-ribose 1-phosphate + Guanine  (cytosol)
   Genes: NP_416902.1 or NP_418801.1

51. Guanine phosphoribosyltransferase (GUAPRT), EC 2.4.2.22, 2.4.2.7, 2.4.2.8
   Guanine + 5-Phospho-alpha-D-ribose 1-diphosphate -> GMP + Diphosphate  (cytosol)
   Genes: NP_414667.4 or NP_414773.1

52. Adenine phosphoribosyltransferase (ADPT), EC 2.4.2.7, 2.4.2.8
   Adenine + 5-Phospho-alpha-D-ribose 1-diphosphate -> AMP + Diphosphate  (cytosol)
   Genes: NP_415002.1

53. Insosine kinase (INSK), EC 2.7.1.73
   ATP + Inosine -> ADP + H+ + IMP  (cytosol)
   Genes: NP_415010.1

54. Nucleoside diphosphatase  GDP (NDP3), EC 3.6.1.42, 3.6.1.5, 3.6.1.6
   GDP + H2O -> GMP + H+ + Phosphate  (cytosol)
   Genes: NP_415652.1 or NP_418071.4

55. Nucleoside-diphosphate kinase (ATP:GDP) (NDPK1), EC 2.7.4.6
   ATP + GDP <-> ADP + GTP  (cytosol)
   Genes: NP_415007.1 or NP_417013.1

56. 5'-nucleotidase (XMP) (NTD10pp), EC 3.1.3.5
   H2O + Xanthosine 5'-phosphate -> Phosphate + Xanthosine  (periplasm)
   Genes: NP_415013.1 or NP_418479.1

57. 5'-nucleotidase (IMP) (NTD11pp), EC 3.1.3.5, 3.1.3.99
   H2O + IMP -> Inosine + Phosphate  (periplasm)
   Genes: NP_415013.1 or NP_418479.1

58. 5'-nucleotidase (dAMP) (NTD6), EC 3.1.3.5, 3.1.3.89
   DAMP + H2O -> Deoxyadenosine + Phosphate  (cytosol)
   Genes: NP_416794.1 or NP_416862.2 or NP_417224.1

59. Deoxyadenosine deaminase (DADA), EC 3.5.4.4
   Deoxyadenosine + H2O + H+ -> Deoxyinosine + Ammonium  (cytosol)
   Genes: NP_416140.1

60. 5'-nucleotidase (dAMP) (NTD6pp), EC 3.1.3.5, 3.1.3.89
   DAMP + H2O -> Deoxyadenosine + Phosphate  (periplasm)
   Genes: NP_415013.1 or NP_418479.1

61. 5'-nucleotidase (AMP) (NTD7), EC 3.1.3.5
   AMP + H2O -> Adenosine + Phosphate  (cytosol)
   Genes: NP_415201.1 or NP_416862.2 or NP_417224.1 or NP_417858.4

62. Adenosine deaminase (ADA), EC 3.5.4.4
   Adenosine + H2O + H+ -> Inosine + Ammonium  (cytosol)
   Genes: NP_416140.1

63. Adenosine kinase (ADNK1), EC 2.7.1.20, 2.7.1.74
   Adenosine + ATP -> ADP + AMP + H+  (cytosol)
   Genes: NP_415007.1

64. Adenosine hydrolase (ADNUC), EC 3.2.2.1, 3.2.2.7, 3.2.2.8
   Adenosine + H2O -> Adenine + D-Ribose  (cytosol)
   Genes: NP_414571.1

65. 5'-nucleotidase (AMP) (NTD7pp), EC 3.1.3.5
   AMP + H2O -> Adenosine + Phosphate  (periplasm)
   Genes: NP_414917.2 or NP_415013.1 or NP_418479.1

66. 5'-nucleotidase (dGMP) (NTD8pp), EC 3.1.3.5, 3.1.3.89
   DGMP + H2O -> Deoxyguanosine + Phosphate  (periplasm)
   Genes: NP_415013.1 or NP_418479.1

67. 5'-nucleotidase (GMP) (NTD9pp), EC 3.1.3.5
   GMP + H2O -> Guanosine + Phosphate  (periplasm)
   Genes: NP_414917.2 or NP_415013.1 or NP_418479.1

68. Nucleoside-triphosphatase (ATP) (NTP1), EC 3.6.1.15, 3.6.1.3, 3.6.1.5, 3.6.1.8, 3.6.3.1, 3.6.3.10, 3.6.3.11, 3.6.3.12, 3.6.3.14, 3.6.3.15, 3.6.3.16, 3.6.3.17, 3.6.3.18, 3.6.3.19, 3.6.3.2, 3.6.3.20, 3.6.3.21, 3.6.3.22, 3.6.3.23, 3.6.3.24, 3.6.3.25, 3.6.3.26, 3.6.3.27, 3.6.3.28, 3.6.3.29, 3.6.3.3, 3.6.3.30, 3.6.3.31, 3.6.3.32, 3.6.3.33, 3.6.3.34, 3.6.3.35, 3.6.3.36, 3.6.3.37, 3.6.3.38, 3.6.3.39, 3.6.3.4, 3.6.3.40, 3.6.3.41, 3.6.3.42, 3.6.3.43, 3.6.3.44, 3.6.3.46, 3.6.3.47, 3.6.3.48, 3.6.3.49, 3.6.3.5, 3.6.3.50, 3.6.3.51, 3.6.3.52, 3.6.3.53, 3.6.3.54, 3.6.3.6, 3.6.3.7, 3.6.3.8, 3.6.3.9, 3.6.4.1, 3.6.4.10, 3.6.4.11, 3.6.4.12, 3.6.4.13, 3.6.4.2, 3.6.4.3, 3.6.4.4, 3.6.4.5, 3.6.4.6, 3.6.4.7, 3.6.4.8, 3.6.4.9
   ATP + H2O -> ADP + H+ + Phosphate  (cytosol)
   Genes: NP_414555.1 or NP_415183.1 or NP_418585.4

69. Nucleoside-triphosphatase (ITP) (NTP10), EC 3.6.1.5
   H2O + ITP -> H+ + IDP + Phosphate  (cytosol)
   Genes: NP_418585.4 or NP_418811.2

70. Nucleoside-triphosphatase (GTP) (NTP3), EC 3.6.1.15, 3.6.1.5, 3.6.5.1, 3.6.5.2, 3.6.5.3, 3.6.5.4, 3.6.5.5, 3.6.5.6
   GTP + H2O -> GDP + H+ + Phosphate  (cytosol)
   Genes: NP_416678.1 or NP_417207.1 or NP_417393.1 or NP_417799.1 or NP_418047.1 or NP_418585.4 or NP_418594.1 or NP_418772.4 or (NP_417798.1 and NP_417799.1 and YP_026274.1)

71. Nucleoside-triphosphatase (GTP) (periplasm) (NTP3pp), EC 3.6.1.15, 3.6.1.5, 3.6.5.1, 3.6.5.2, 3.6.5.3, 3.6.5.4, 3.6.5.5, 3.6.5.6
   GTP + H2O -> GDP + H+ + Phosphate  (periplasm)
   Genes: NP_415500.1

72. Nucleoside triphosphate pyrophosphorylase (ditp) (NTPP10), EC 3.6.1.-, 3.6.1.66
   DITP(4-) + H2O -> DIMP C10H12N4O7P + H+ + Diphosphate  (cytosol)
   Genes: NP_417429.1

73. Nucleoside triphosphate pyrophosphorylase (xtp) (NTPP11), EC 3.6.1.-, 3.6.1.66
   H2O + XTP -> H+ + Diphosphate + Xanthosine 5'-phosphate  (cytosol)
   Genes: NP_417429.1

74. Nucleoside triphosphate pyrophosphorylase (gtp) (NTPP2), EC 3.6.1.-, 3.6.1.8, 3.6.1.9
   GTP + H2O -> GMP + H+ + Diphosphate  (cytosol)
   Genes: NP_414641.1 or NP_417261.1

75. Nucleoside triphosphate pyrophosphorylase (atp) (NTPP6), EC 3.6.1.8, 3.6.1.9
   ATP + H2O -> AMP + H+ + Diphosphate  (cytosol)
   Genes: NP_415425.4 or NP_417261.1

76. Nucleoside triphosphate pyrophosphorylase (itp) (NTPP9), EC 3.6.1.-, 3.6.1.8, 3.6.1.9
   H2O + ITP -> H+ + IMP + Diphosphate  (cytosol)
   Genes: NP_417429.1

77. Phosphoribosylaminoimidazolesuccinocarboxamide synthase (PRASCSi), EC 6.3.2.6
   5-amino-1-(5-phospho-D-ribosyl)imidazole-4-carboxylate + L-Aspartate + ATP -> (S)-2-[5-Amino-1-(5-phospho-D-ribosyl)imidazole-4-carboxamido]succinate + ADP + H+ + Phosphate  (cytosol)
   Genes: NP_416971.1

78. Pyruvate kinase (PYK), EC 2.7.1.40
   ADP + H+ + Phosphoenolpyruvate -> ATP + Pyruvate  (cytosol)
   Genes: NP_415613.1 or NP_416191.1 or NP_416368.1

79. Pyruvate kinase(3) (PYK3), EC 2.7.1.40
   GDP + H+ + Phosphoenolpyruvate -> GTP + Pyruvate  (cytosol)
   Genes: NP_416368.1

80. Ribonucleoside-diphosphate reductase (ADP) (RNDR1), EC 1.17.4.1
   ADP + Reduced thioredoxin -> DADP + H2O + Oxidized thioredoxin  (cytosol)
   Genes: NP_415025.4 or NP_417160.1 or NP_417161.1 or (NP_416737.1 and NP_416738.1) or (NP_416737.1 and NP_416738.1 and NP_417077.1) or (NP_416737.1 and NP_416738.1 and NP_418228.2)

81. Ribonucleoside-diphosphate reductase (GDP) (RNDR2), EC 1.17.4.1
   GDP + Reduced thioredoxin -> DGDP + H2O + Oxidized thioredoxin  (cytosol)
   Genes: NP_415025.4 or NP_417160.1 or NP_417161.1 or (NP_416737.1 and NP_416738.1) or (NP_416737.1 and NP_416738.1 and NP_417077.1) or (NP_416737.1 and NP_416738.1 and NP_418228.2)

82. Deoxyguanylate kinase (dGMP:ATP) (DGK1), EC 2.7.4.12, 2.7.4.13, 2.7.4.8
   ATP + DGMP <-> ADP + DGDP  (cytosol)
   Genes: NP_418105.1

83. Nucleoside-diphosphate kinase (ATP:dGDP) (NDPK5), EC 2.7.4.6
   ATP + DGDP <-> ADP + DGTP  (cytosol)
   Genes: NP_415007.1 or NP_417013.1

84. Nucleoside triphosphate pyrophosphorylase (dgtp) (NTPP1), EC 3.6.1.-, 3.6.1.19, 3.6.1.9
   DGTP + H2O -> DGMP + H+ + Diphosphate  (cytosol)
   Genes: NP_414641.1 or NP_417261.1

85. 5'-nucleotidase (dGMP) (NTD8), EC 3.1.3.5, 3.1.3.89
   DGMP + H2O -> Deoxyguanosine + Phosphate  (cytosol)
   Genes: NP_416794.1 or NP_416862.2 or NP_417224.1 or NP_417858.4

86. Nucleoside triphosphate tripolyhydrolase (NTPTP1), EC 3.1.5.1
   DGTP + H2O -> Deoxyguanosine + Inorganic triphosphate  (cytosol)
   Genes: NP_414702.1

87. Ribonucleoside triphosphate reductase  ATP (RNTR1), EC 1.17.4.2
   ATP + Reduced thioredoxin -> DATP + H2O + Oxidized thioredoxin  (cytosol)
   Genes: NP_417160.1

88. Ribonucleoside triphosphate reductase  GTP (RNTR2), EC 1.17.4.2
   GTP + Reduced thioredoxin -> DGTP + H2O + Oxidized thioredoxin  (cytosol)
   Genes: NP_417160.1

89. Ureidoglycolate hydrolase (UGLYCH), EC 3.5.1.116, 3.5.3.19
   H2O + 2 H+ + (-)-Ureidoglycolate -> CO2 + Glyoxylate + 2 Ammonium  (cytosol)
   Genes: NP_415038.1